Gene expression of IL2 by AP-1 ( CD4 T cell receptor signaling )
Source: INOH, through Pathway Commons. Organism: Homo sapiens.
Genes (5): FOS, FOSB, FOSL1, FOSL2, JUN
The pairs below are inferred automatically from reactions and complexes. Any citations are for those, not for the pair itself. Where INOH names a whole class, such as kinases, every member is listed, tested or not.

Network:
- Found in complexes with one another: FOS, JUN [PMID 7816143, 8628277, 9334186, 9443941, 9510247, 9732876 and 8 more].
- Found in complexes with one another: FOSB, JUN [PMID 11094261].
- Found in complexes with one another: FOSL1, JUN [PMID 11094261].
- Found in complexes with one another: FOSL2, JUN [PMID 11094261].